Curated chemical-gene interactions, Comparative Toxicogenomics Database
Organism: Mus musculus

The compound results in increased expression of mRNA:
- Atf4, Dpp4, Fabp2, Hspa5, Il1b, Sis, Slc2a2, Slc5a1, Slc9a3, Tnf, Xbp1 (PMID 33063357)

The compound results in decreased expression of protein:
- Ifng, Il2, Il4, Il6, Tnf (PMID 23287708)
- Chga, Lyz1, Muc2, Olfm4 (PMID 33063357)

The compound results in decreased expression of mRNA:
- Ascl2, Chga, Gcg, Gip, Lgr5, Lyz1, Muc2, Olfm4 (PMID 33063357)

The compound results in decreased secretion of protein:
- Gcg (PMID 33063357)

The compound results in increased expression of protein:
- Tnf (PMID 33063357)

Interactions in context:
- the compound inhibits the reaction [Lipopolysaccharides results in increased secretion of IFNG protein] (PMID 23287708)
- IL23A results in increased susceptibility to the compound (PMID 33989521)
- the compound inhibits the reaction [Lipopolysaccharides results in increased secretion of IL6 protein] (PMID 23287708)
- the compound inhibits the reaction [Lipopolysaccharides results in increased secretion of TNF protein] (PMID 23287708)

Effects on cell and tissue processes:
- the compound affects cellular metabolic process, in Neural Stem Cells, Cell Line, Transformed (PMID 20077213)
- [the compound co-treated with Allura Red AC Dye] results in decreased cellular metabolic process, in Neural Stem Cells, Cell Line, Transformed (PMID 20077213)
- [the compound co-treated with Amaranth Dye] results in decreased cellular metabolic process, in Neural Stem Cells, Cell Line, Transformed (PMID 20077213)
- [Amaranth Dye co-treated with the compound] results in decreased cellular metabolic process, in Neural Stem Cells, Cell Line, Transformed (PMID 20077213)
- the compound results in increased developmental growth (PMID 8713715)
- the compound affects gravitaxis (PMID 8713715)
- the compound results in increased negative regulation of superoxide dismutase activity, in Intestine, Small, Organoids (PMID 33063357)
- the compound inhibits the reaction [Lipopolysaccharides results in increased positive regulation of cell population proliferation], in Spleen, Cells (PMID 23287708)
- [the compound affects reactive oxygen species metabolic process] which results in increased abundance of Reactive Oxygen Species, in Intestine, Small, Organoids (PMID 33063357)
- the compound affects regulation of B cell differentiation, in Spleen, B-Lymphocytes (PMID 23287708)
- the compound affects regulation of T cell differentiation, in Spleen, T-Lymphocytes (PMID 23287708)
- the compound results in increased replication-born double-strand break repair via sister chromatid exchange, in Bone Marrow (PMID 22342611)
- [Selenium co-treated with Vitamin A co-treated with Ascorbic Acid co-treated with Vitamin E] inhibits the reaction [the compound results in increased replication-born double-strand break repair via sister chromatid exchange], in Bone Marrow (PMID 22342611)
- [the compound affects response to oxidative stress] which results in increased abundance of Hydrogen Peroxide, in Intestine, Small, Organoids (PMID 33063357)
- [the compound affects response to oxidative stress] which results in increased abundance of Malondialdehyde, in Intestine, Small, Organoids (PMID 33063357)
- the compound affects swimming behavior (PMID 8713715)

Compound: 6-hydroxy-5-((p- sulfophenyl)azo)-2-naphthalenesulfonic acid disodium salt (MeSH C005842)
